# Deoxysphingoid bases

SwissLipids class SLM:000501451.
Parent class: Sphingoid bases and derivatives
ChEBI: CHEBI:132046
Lipid structures in the class: 2